# DNA Repair and Recombination Proteins (part 2 of 2)
KEGG BRITE hierarchy ko03400

## Eukaryotic type
      K11137 TELO2, TEL2; telomere length regulation protein
      K11832 USP1; ubiquitin carboxyl-terminal hydrolase 1 [EC:3.4.19.12]
      K15361 WDR48, UAF1; WD repeat-containing protein 48
  Other DSBR factors
    Protein phosphatase 6
      K15498 PPP6C; serine/threonine-protein phosphatase 6 catalytic subunit [EC:3.1.3.16]
      K15499 PPP6R1, SAPS1; serine/threonine-protein phosphatase 6 regulatory subunit 1
      K15500 PPP6R2, SAPS2; serine/threonine-protein phosphatase 6 regulatory subunit 2
      K15501 PPP6R3, SAPS3; serine/threonine-protein phosphatase 6 regulatory subunit 3
      K15502 ANKRD28; serine/threonine-protein phosphatase 6 regulatory ankyrin repeat subunit A
      K15503 ANKRD44; serine/threonine-protein phosphatase 6 regulatory ankyrin repeat subunit B
      K15504 ANKRD52; serine/threonine-protein phosphatase 6 regulatory ankyrin repeat subunit C
    Ubiquitin ligases
      K10667 RNF8; E3 ubiquitin-protein ligase RNF8 [EC:2.3.2.27]
      K20779 RNF168; E3 ubiquitin-protein ligase RNF168 [EC:2.3.2.31]
      K20805 RNF169; E3 ubiquitin-protein ligase RNF169 [EC:2.3.2.31]
      K10595 HERC2; E3 ubiquitin-protein ligase HERC2 [EC:2.3.2.26]
    Others
      K23314 WRAP53, TCAB1; telomerase Cajal body protein 1
      K24164 TPRN; taperin
      K24688 ZCWPW1; zinc finger CW-type PWWP domain protein 1
      K24752 WDR70; WD repeat-containing protein 70
      K24755 WDR76, CMR1; WD repeat-containing protein 76
      K28434 HMCES; abasic site processing protein HMCES
TLS (translesion DNA synthesis) factors
  Y-family DNA polymerases
    K03509 POLH; DNA polymerase eta [EC:2.7.7.7]
    K03510 POLI; DNA polymerase iota [EC:2.7.7.7]
    K03511 POLK; DNA polymerase kappa [EC:2.7.7.7]
    K03515 REV1; DNA repair protein REV1 [EC:2.7.7.-]
  B-family DNA polymerases
    K02350 REV3L, POLZ; DNA polymerase zeta [EC:2.7.7.7]
    K03508 POLZ2, rev7; DNA polymerase zeta [EC:2.7.7.7]
  A-family DNA polymerase
    K16618 POLN; DNA polymerase nu [EC:2.7.7.7]
  Rad6 epistasis group
    K10573 UBE2A, UBC2, RAD6A; ubiquitin-conjugating enzyme E2 A [EC:2.3.2.23]
    K10574 UBE2B, RAD6B; ubiquitin-conjugating enzyme E2 B [EC:2.3.2.23]
    K10627 RAD18; E3 ubiquitin-protein ligase RAD18 [EC:2.3.2.27]
    K15505 RAD5; DNA repair protein RAD5 [EC:5.6.2.-]
    K15711 SMARCA3, HLTF; SWI/SNF-related matrix-associated actin-dependent regulator of chromatin subfamily A3 [EC:5.6.2. 2.3.2.27]
    K10704 UBE2V; ubiquitin-conjugating enzyme E2 variant
    K10580 UBE2N, BLU, UBC13; ubiquitin-conjugating enzyme E2 N [EC:2.3.2.23]
  Other TLS factors
    K04802 PCNA; proliferating cell nuclear antigen
    K28763 PCLAF; PCNA-associated factor
    K27412 PARPBP; PCNA-interacting partner
    K24051 SPRTN; SprT-like domain-contaning protein Spartan
    K26957 GCNA, ACRC; germ cell nuclear acidic protein
    K28975 DPPA5; developmental pluripotency-associated protein 5
Check point factors
  Rad9-Hus1-Rad1 complex
    K10994 RAD9A; cell cycle checkpoint control protein RAD9A [EC:3.1.11.2]
    K10995 RAD9B; cell cycle checkpoint control protein RAD9B
    K10903 HUS1; HUS1 checkpoint protein
    K10996 HUS1B; checkpoint protein HUS1B
    K02830 HRAD1, RAD17; cell cycle checkpoint protein [EC:3.1.11.2]
  HRAD17(Rad24)-RFC complex
    K06662 HRAD17, RAD24; cell cycle checkpoint protein
    K10755 RFC2_4; replication factor C subunit 2/4
    K10756 RFC3_5; replication factor C subunit 3/5
  Rad17-Mec3-Ddc1 complex
    K02830 HRAD1, RAD17; cell cycle checkpoint protein [EC:3.1.11.2]
    K02544 MEC3; G2-specific checkpoint protein
    K06663 DDC1; DNA damage checkpoint protein
  FPC (fork protection complex)
    K10997 TIMELESS, TOF1, SWI1; replication fork protection complex subunit TIMELESS/Tof1/Swi1
    K10998 TIPIN, CSM3, SWI3; replication fork protection complex subunit TIPIN/Csm3/Swi3
    K25773 CLSPN; claspin
    K11272 MRC1; mediator of replication checkpoint protein 1
  Triple T complex
    K11137 TELO2, TEL2; telomere length regulation protein
    K20403 TTI1; TELO2-interacting protein 1
    K23115 TTI2; TELO2-interacting protein 2
  BAG6-UBL4A-GET4 complex
    K23390 BAG6; large proline-rich protein BAG6
    K23388 UBL4; ubiquitin-like protein 4
    K23387 GET4; Golgi to ER traffic protein 4
  SOSS complex
    K13140 INTS3; integrator complex subunit 3 (SOSS complex subunit A)
    K28889 NABP; SOSS complex subunit B
    K28890 INIP; SOSS complex subunit C
  Other check point factors
    K06640 ATR; serine/threonine-protein kinase ATR [EC:2.7.11.1]
    K10905 ATRIP; ATR interacting protein
    K28856 ETAA1; Ewing's tumor-associated antigen 1
    K04728 ATM, TEL1; serine-protein kinase ATM [EC:2.7.11.1]
    K04451 TP53, P53; tumor protein p53
    K02216 CHEK1; serine/threonine-protein kinase CHEK1 [EC:2.7.11.1]
    K06641 CHEK2; serine/threonine-protein kinase CHEK2 [EC:2.7.11.1]
    K06645 CDC25A; M-phase inducer phosphatase 1 [EC:3.1.3.48]
    K05866 CDC25B; M-phase inducer phosphatase 2 [EC:3.1.3.48]
    K05867 CDC25C; M-phase inducer phosphatase 3 [EC:3.1.3.48]
    K02555 MIH1; M-phase inducer tyrosine phosphatase [EC:3.1.3.48]
    K16197 YWHAB_Q_Z; 14-3-3 protein beta/theta/zeta
    K16198 YWHAG_H; 14-3-3 protein gamma/eta
    K06630 YWHAE; 14-3-3 protein epsilon
    K19483 NAV2; neuron navigator 2 [EC:5.6.2.4]
    K06632 WEE1; wee1-like protein kinase [EC:2.7.11.1]
    K02831 RAD53; ser/thr/tyr protein kinase RAD53 [EC:2.7.11.-]
    K21944 PER1; period circadian protein 1
    K02633 PER2; period circadian protein 2
    K21945 PER3; period circadian protein 3
    K06661 RAD9; DNA repair protein RAD9
    K20780 MDC1; mediator of DNA damage checkpoint protein 1
    K02543 MEC1; cell cycle checkpoint protein MEC1
    K15081 AMN1; antagonist of mitotic exit network protein 1
    K17336 PLS3; plastin-3
    K18340 AEN, ISG20L1; apoptosis-enhancing nuclease [EC:3.1.-.-]
    K08862 PLK3, CNK; polo-like kinase 3 [EC:2.7.11.21]
    K19596 PLK5; inactive serine/threonine-protein kinase PLK5
    K08857 NEK1_4_5; serine/threonine-protein kinase Nek1/4/5 [EC:2.7.11.1]
    K20879 NEK10; serine/threonine-protein kinase Nek10 [EC:2.7.11.1]
    K20880 NEK11; serine/threonine-protein kinase Nek11 [EC:2.7.11.1]
    K03114 SWE1; mitosis inhibitor protein kinase SWE1 [EC:2.7.11.1]
    K24663 NDD1; nuclear division defective protein 1
    K24664 FKH; forkhead protein FKH
    K22422 DONSON; protein downstream neighbor of Son
    K22808 KANK; KN motif and ankyrin repeat domain-containing protein
    K23389 KLLN; killin
    K24458 SLFN11; schlafen family member 11 [EC:3.6.-.-]
    K24782 CHMP4C, SNF7, VPS32C; charged multivesicular body protein 4C
    K12196 VPS4; vacuolar protein-sorting-associated protein 4
    K24778 ZFYVE19, ANCHR; abscission/NoCut checkpoint regulator
    K25059 SDE2; replication stress response regulator SDE2
    K29003 KRCC1; lysine-rich coiled-coil protein 1
    K29062 BLCAP; apoptosis inducing factor BLCAP
    K24770 DSE1, ALT2, EMB2757; protein decreased size exclusion limit 1
Other factors with a suspected DNA repair function
  DNA polymerases
    K02349 POLQ; DNA polymerase theta [EC:2.7.7.7]
    K02331 POL5, MYBBP1A; DNA polymerase phi [EC:2.7.7.7]
    K22761 PRIMPOL; DNA-directed primase/polymerase protein [EC:2.7.7.102 2.7.7.7]
  Nucleases
    K10790 TREX1; three prime repair exonuclease 1 [EC:3.1.11.2]
    K10791 TREX2; three prime repair exonuclease 2 [EC:3.1.11.2]
    K15340 DCLRE1A, SNM1A, PSO2; DNA cross-link repair 1A protein
    K15341 DCLRE1B, SNM1B; DNA cross-link repair 1B protein [EC:3.1.-.-]
    K17815 EXO5; exonuclease V [EC:3.1.-.-]
    K21813 ENDOV; endonuclease V [EC:3.1.26.-]
    K25861 ZRANB3; DNA annealing helicase and endonuclease ZRANB3 [EC:5.6.2.- 3.1.-.-]
    K21411 ANKLE1, LEM3; ankyrin repeat and LEM domain-containing protein 1
    K05986 NUCS; nuclease S1 [EC:3.1.30.1]
  Helicases
    K19178 HELQ; POLQ-like helicase [EC:5.6.2.4]
    K20098 ERCC6L2; DNA excision repair protein ERCC-6-like 2 [EC:5.6.2.-]
  PSO4 complex
    K10599 PRPF19, PRP19; pre-mRNA-processing factor 19 [EC:2.3.2.27]
    K12860 CDC5L, CDC5, CEF1; pre-mRNA-splicing factor CDC5/CEF1
    K12861 BCAS2; pre-mRNA-splicing factor SPF27
    K12862 PLRG1, PRL1, PRP46; pleiotropic regulator 1
  Modulation of nucleotide pools
    K03574 mutT, NUDT15, MTH2; 8-oxo-dGTP diphosphatase [EC:3.6.1.55]
    K17816 NUDT1, MTH1; 8-oxo-dGTP diphosphatase / 2-hydroxy-dATP diphosphatase [EC:3.6.1.55 3.6.1.56]
    K17817 NUDT18, MTH3; 8-oxo-dGDP phosphatase [EC:3.6.1.58]
    K01520 dut, DUT; dUTP diphosphatase [EC:3.6.1.23]
    K10807 RRM1; ribonucleoside-diphosphate reductase subunit M1 [EC:1.17.4.1]
    K10808 RRM2; ribonucleoside-diphosphate reductase subunit M2 [EC:1.17.4.1]

## Prokaryotic type
SSBR (single strand breaks repair)
  Direct repair
    K00567 ogt, MGMT; methylated-DNA-[protein]-cysteine S-methyltransferase [EC:2.1.1.63]
    K10778 ada; AraC family transcriptional regulator, regulatory protein of adaptative response / methylated-DNA-[protein]-cysteine methyltransferase [EC:2.1.1.63]
    K13530 adaA; AraC family transcriptional regulator, regulatory protein of adaptative response / methylphosphotriester-DNA alkyltransferase methyltransferase [EC:2.1.1.-]
    K13531 adaB; methylated-DNA-[protein]-cysteine S-methyltransferase [EC:2.1.1.63]
    K01669 phr, PHR1; deoxyribodipyrimidine photo-lyase [EC:4.1.99.3]
    K06876 phrB; (6-4)DNA photolyase [EC:4.1.99.13]
    K03919 alkB; DNA oxidative demethylase [EC:1.14.11.33]
  BER (base exicision repair)
    DNA glycosylases
      K03648 UNG, UDG; uracil-DNA glycosylase [EC:3.2.2.27]
      K03649 mug; double-stranded uracil-DNA glycosylase [EC:3.2.2.28]
      K10800 SMUG1; single-strand selective monofunctional uracil DNA glycosylase [EC:3.2.2.-]
      K21929 udg; uracil-DNA glycosylase [EC:3.2.2.27]
      K01247 alkA; DNA-3-methyladenine glycosylase II [EC:3.2.2.21]
      K13529 ada-alkA; AraC family transcriptional regulator, regulatory protein of adaptative response / DNA-3-methyladenine glycosylase II [EC:3.2.2.21]
      K03652 MPG; DNA-3-methyladenine glycosylase [EC:3.2.2.21]
      K03575 mutY; A/G-specific adenine glycosylase [EC:3.2.2.31]
      K01246 tag; DNA-3-methyladenine glycosylase I [EC:3.2.2.20]
      K10563 mutM, fpg; formamidopyrimidine-DNA glycosylase [EC:3.2.2.23 4.2.99.18]
      K05522 nei; endonuclease VIII [EC:3.2.2.- 4.2.99.18]
      K10773 NTHL1, nth; endonuclease III [EC:3.2.2.- 4.2.99.18]
    AP endonucleases
      K01142 xthA, xth; exodeoxyribonuclease III [EC:3.1.11.2]
      K01151 nfo; deoxyribonuclease IV [EC:3.1.21.2]
      K05982 nfi; deoxyribonuclease V [EC:3.1.21.7]
      K09120 dU; endonuclease dU
    RecJ
      K07462 recJ; single-stranded-DNA-specific exonuclease [EC:3.1.-.-]
    DNA ligase
      K01972 E6.5.1.2, ligA, ligB; DNA ligase (NAD+) [EC:6.5.1.2]
    DNA polymerase I
      K02335 polA; DNA polymerase I [EC:2.7.7.7]
  NER (nucleotide excision repair)
    GGR (global genome repair) factors
      K03701 uvrA; excinuclease ABC subunit A
      K03702 uvrB; excinuclease ABC subunit B
      K03703 uvrC; excinuclease ABC subunit C
      K05984 cho; excinuclease Cho [EC:3.1.25.-]
      K03657 uvrD, pcrA, SRS2; ATP-dependent DNA helicase UvrD/PcrA/SRS2 [EC:5.6.2.4]
      K02335 polA; DNA polymerase I [EC:2.7.7.7]
      K01972 E6.5.1.2, ligA, ligB; DNA ligase (NAD+) [EC:6.5.1.2]
    TCR (transcription coupled repair) factors
      DNA-directed RNA polymerase complex (RNAP)
        K03043 rpoB; DNA-directed RNA polymerase subunit beta [EC:2.7.7.6]
        K03046 rpoC; DNA-directed RNA polymerase subunit beta' [EC:2.7.7.6]
        K13797 rpoBC; DNA-directed RNA polymerase subunit beta-beta' [EC:2.7.7.6]
        K03040 rpoA; DNA-directed RNA polymerase subunit alpha [EC:2.7.7.6]
        K03048 rpoE; DNA-directed RNA polymerase subunit delta
        K03060 rpoZ; DNA-directed RNA polymerase subunit omega [EC:2.7.7.6]
      TRCF (transcription-repair coupling factor)
        K03723 mfd; transcription-repair coupling factor (superfamily II helicase) [EC:5.6.2.4]
  MMR (mismatch excision repair)
    Mismatch and loop recognition factors
      K03555 mutS; DNA mismatch repair protein MutS
      K07456 mutS2; DNA mismatch repair protein MutS2
    Molecular matchmaker
      K03572 mutL; DNA mismatch repair protein MutL
    Strand discrimination factor
      K03573 mutH; DNA mismatch repair protein MutH
    DNA exonucleases
      K01141 sbcB, exoI; exodeoxyribonuclease I [EC:3.1.11.1]
      K03601 xseA; exodeoxyribonuclease VII large subunit [EC:3.1.11.6]
      K03602 xseB; exodeoxyribonuclease VII small subunit [EC:3.1.11.6]
      K10857 exoX; exodeoxyribonuclease X [EC:3.1.11.-]
    DNA polymerase III holoenzyme
      K02337 dnaE; DNA polymerase III subunit alpha [EC:2.7.7.7]
      K03763 polC; DNA polymerase III subunit alpha, Gram-positive type [EC:2.7.7.7]
      K02338 dnaN; DNA polymerase III subunit beta [EC:2.7.7.7]
      K02339 holC; DNA polymerase III subunit chi [EC:2.7.7.7]
      K02340 holA; DNA polymerase III subunit delta [EC:2.7.7.7]
      K02341 holB; DNA polymerase III subunit delta' [EC:2.7.7.7]
      K02342 dnaQ; DNA polymerase III subunit epsilon [EC:2.7.7.7]
      K14159 rnhA-dnaQ; ribonuclease HI / DNA polymerase III subunit epsilon [EC:3.1.26.4 2.7.7.7]
      K02343 dnaX; DNA polymerase III subunit gamma/tau [EC:2.7.7.7]
      K02344 holD; DNA polymerase III subunit psi [EC:2.7.7.7]
      K02345 holE; DNA polymerase III subunit theta [EC:2.7.7.7]
    DNA ligase
      K01972 E6.5.1.2, ligA, ligB; DNA ligase (NAD+) [EC:6.5.1.2]
    Other MMR factors
      K03657 uvrD, pcrA, SRS2; ATP-dependent DNA helicase UvrD/PcrA/SRS2 [EC:5.6.2.4]
      K03111 ssb; single-strand DNA-binding protein
      K06223 dam; DNA adenine methylase [EC:2.1.1.72]
      K07458 vsr; DNA mismatch endonuclease, patch repair protein [EC:3.1.-.-]
DSBR (double strand breaks repair)
  HR (homologous recombination)
    RecBC pathway proteins
      K03582 recB; exodeoxyribonuclease V beta subunit [EC:3.1.11.5]
      K03583 recC; exodeoxyribonuclease V gamma subunit [EC:3.1.11.5]
      K03581 recD; exodeoxyribonuclease V alpha subunit [EC:3.1.11.5]
      K03553 recA; recombination protein RecA
      K03550 ruvA; holliday junction DNA helicase RuvA
      K03551 ruvB; holliday junction DNA helicase RuvB [EC:5.6.2.4]
      K01159 ruvC; crossover junction endodeoxyribonuclease RuvC [EC:3.1.21.10]
      K01160 rusA; crossover junction endodeoxyribonuclease RusA [EC:3.1.21.10]
      K04066 priA; primosomal protein N' (replication factor Y) (superfamily II helicase) [EC:5.6.2.4]
      K02686 priB; primosomal replication protein N
      K04067 priC; primosomal replication protein N''
      K02317 dnaT; DNA replication protein DnaT
      K01141 sbcB, exoI; exodeoxyribonuclease I [EC:3.1.11.1]
      K03546 sbcC, rad50; DNA repair protein SbcC/Rad50
      K03547 sbcD, mre11; DNA repair protein SbcD/Mre11
    RecFOR pathway proteins
      K03553 recA; recombination protein RecA
      K04485 radA, sms; DNA repair protein RadA/Sms
      K03629 recF; DNA replication and repair protein RecF
      K03655 recG; ATP-dependent DNA helicase RecG [EC:5.6.2.4]
      K07462 recJ; single-stranded-DNA-specific exonuclease [EC:3.1.-.-]
      K03584 recO; DNA repair protein RecO (recombination protein O)
      K06187 recR; recombination protein RecR
      K03631 recN; DNA repair protein RecN (Recombination protein N)
      K03700 recU; recombination protein U
      K03554 rdgC; recombination associated protein RdgC
      K03550 ruvA; holliday junction DNA helicase RuvA
      K03551 ruvB; holliday junction DNA helicase RuvB [EC:5.6.2.4]
      K01159 ruvC; crossover junction endodeoxyribonuclease RuvC [EC:3.1.21.10]
    AddAB pathway proteins
      K16898 addA; ATP-dependent helicase/nuclease subunit A [EC:5.6.2.4 3.1.-.-]
      K16899 addB; ATP-dependent helicase/nuclease subunit B [EC:5.6.2.4 3.1.-.-]
    Other HR factor
      K15342 cas1; CRISP-associated protein Cas1
      K19789 radD; DNA repair protein RadD
      K03657 uvrD, pcrA, SRS2; ATP-dependent DNA helicase UvrD/PcrA/SRS2 [EC:5.6.2.4]
    Archaeal homologous recombinant proteins
      K04483 radA; DNA repair protein RadA
      K04484 radB; DNA repair protein RadB
      K03552 hjr, hjc, hje; holliday junction resolvase [EC:3.1.21.10]
      K03546 sbcC, rad50; DNA repair protein SbcC/Rad50
      K03547 sbcD, mre11; DNA repair protein SbcD/Mre11
      K06915 herA; DNA double-strand break repair helicase HerA and related ATPase
      K25510 nurA; DNA double-strand break repair nuclease NurA [EC:3.1.-.-]
      K03726 helS; ATP-dependent DNA helicase [EC:5.6.2.4]
  NHEJ (non-homologous end-joining)
    Two-component NHEJ DNA repair complex
      K10979 ku; DNA end-binding protein Ku
      K01971 ligD; bifunctional non-homologous end joining protein LigD [EC:6.5.1.1]
    SHIIR (short-homology-independent illegitimate recombination)
      Facilitator
        K02469 gyrA; DNA gyrase subunit A [EC:5.6.2.2]
        K02470 gyrB; DNA gyrase subunit B [EC:5.6.2.2]
        K03168 topA; DNA topoisomerase I [EC:5.6.2.1]
      Supressor
        K05787 hupA; DNA-binding protein HU-alpha
        K03530 hupB; DNA-binding protein HU-beta
    SHDIR (short-homology-dependent illegitimate recombination)
      RecET pathway
        K10906 recE; exodeoxyribonuclease VIII [EC:3.1.11.-]
        K07455 recT; recombination protein RecT
        K07462 recJ; single-stranded-DNA-specific exonuclease [EC:3.1.-.-]
        K03584 recO; DNA repair protein RecO (recombination protein O)
        K06187 recR; recombination protein RecR
        K01972 E6.5.1.2, ligA, ligB; DNA ligase (NAD+) [EC:6.5.1.2]
      Facilitator
        K03557 fis; Fis family transcriptional regulator, factor for inversion stimulation protein
        K04764 ihfA, himA; integration host factor subunit alpha
        K05788 ihfB, himD; integration host factor subunit beta
      Supressor
        K01141 sbcB, exoI; exodeoxyribonuclease I [EC:3.1.11.1]
        K03654 recQ; ATP-dependent DNA helicase RecQ [EC:5.6.2.4]
        K03701 uvrA; excinuclease ABC subunit A
        K03702 uvrB; excinuclease ABC subunit B
        K03746 hns; DNA-binding protein H-NS
TLS (translesion DNA synthesis) factors
  Y-family DNA polymerases
    K02346 dinB; DNA polymerase IV [EC:2.7.7.7]
    K03502 umuC; DNA polymerase V
    K03503 umuD; DNA polymerase V [EC:3.4.21.-]
    K04479 dbh; DNA polymerase IV (archaeal DinB-like DNA polymerase) [EC:2.7.7.7]
  Other SOS response factors
    K03553 recA; recombination protein RecA
    K01356 lexA; repressor LexA [EC:3.4.21.88]
    K03631 recN; DNA repair protein RecN (Recombination protein N)
    K02336 polB; DNA polymerase II [EC:2.7.7.7]
    K14160 imuA; protein ImuA
    K14161 imuB; protein ImuB
    K14162 dnaE2; error-prone DNA polymerase [EC:2.7.7.7]
    K03111 ssb; single-strand DNA-binding protein
    K14623 dinD; DNA-damage-inducible protein D
    K12149 dinI; DNA-damage-inducible protein I
    K03565 recX; regulatory protein
    K01157 rpnA; recombination-promoting nuclease RpnA [EC:3.1.21.-]
    K24087 rpnB; recombination-promoting nuclease RpnB [EC:3.1.21.-]
    K24088 rpnC; recombination-promoting nuclease RpnC [EC:3.1.21.-]
    K24089 rpnD; recombination-promoting nuclease RpnD [EC:3.1.21.-]
    K24090 rpnE; recombination-promoting nuclease RpnE
Other factors with a suspected DNA repair function
  DNA polymerase
    K02347 polX, dpx; DNA polymerase (family X)
  DNA helicases
    K03656 rep; ATP-dependent DNA helicase Rep [EC:5.6.2.4]
    K03658 helD; DNA helicase IV [EC:5.6.2.4]
    K03722 dinG; ATP-dependent DNA helicase DinG [EC:5.6.2.3]
    K03724 lhr; ATP-dependent helicase Lhr and Lhr-like helicase [EC:5.6.2.6 5.6.2.4]
  Modulation of nucleotide pools
    K03574 mutT, NUDT15, MTH2; 8-oxo-dGTP diphosphatase [EC:3.6.1.55]
    K23258 mutT1; 8-oxo-(d)GTP phosphatase [EC:3.6.1.69]
    K01554 K01554; 8-oxo-dGDP phosphatase [EC:3.6.1.58]
    K01520 dut, DUT; dUTP diphosphatase [EC:3.6.1.23]
    K00525 E1.17.4.1A, nrdA, nrdE; ribonucleoside-diphosphate reductase alpha chain [EC:1.17.4.1]
    K00526 E1.17.4.1B, nrdB, nrdF; ribonucleoside-diphosphate reductase beta chain [EC:1.17.4.1]
  Others
    K06881 nrnA; bifunctional oligoribonuclease and PAP phosphatase NrnA [EC:3.1.3.7 3.1.13.3]
    K22585 nreA; DNA repair protein NreA
    K28130 cc1; DNA binding protein, CC1 family
